Predicting Evolution of the Transcription Regulatory Network in a Bacteriophage
Predicting Evolution of the Transcription Regulatory Network in a Bacteriophage. Daniel J Garry, et al. Genome Biol Evol. 2018 Oct;10(10):2614-2628. PMC6171733, F5

—Predicted versus actual promoter changes in the passaging. Predicted (on left, as before) and actual mutations (on right) found during the passaging. Actual paths (red promoters) on right are shown with arrows, and pathway boxes are shaded according to activity. Activity as a percentage of the G78-KIRV T7 RNAP on the CGG promoter is displayed in parentheses below each triplet (fig. 1 and , online). Those promoters found that matched the prediction are underlined whereas those unanticipated by the prediction are boxed.

Possible Mus musculus genes, matched automatically to the figure's text: Gc, cac, ac
